Organism: Homo sapiens
Source: UniProt tissue, tissue

Members (4):
- CFAP52, GPR15LG, OIT3, SAPCD2

Category: Hepatocellular carcinoma (HCC)